microRNA: hsa-miR-1247-5p
Species: Homo sapiens
Database: miRTarBase
Content: experimentally tested microRNA to target interactions; genes are those of the organism named

Repressed targets with strong evidence (2):
- MAP3K9 (mitogen-activated protein kinase kinase kinase 9): Luciferase reporter assay, qRT-PCR, Western blot; PMID 25973030
- SOX9 (SRY-box transcription factor 9): Luciferase reporter assay, qRT-PCR, Western blot; PMID 24014021

Weak evidence from CLASH, PMID 23622248 (2):
- ALDH16A1 (aldehyde dehydrogenase 16 family member A1)
- RPL35A (ribosomal protein L35a)

Weak evidence from HITS-CLIP, PMID 19536157 (3):
ADRA2B RIMS3 ZSWIM9

Weak evidence from HITS-CLIP, PMID 23313552 (2):
- CYBRD1 (cytochrome b reductase 1)
- WAC (WW domain containing adaptor with coiled-coil)

Weak evidence from HITS-CLIP, PMID 23824327 (4):
- ATXN1 (ataxin 1)
- CYP2B6 (cytochrome P450 family 2 subfamily B member 6)
- EIF2B5 (eukaryotic translation initiation factor 2B subunit epsilon)
- TCF20 (transcription factor 20)

Weak evidence from HITS-CLIP, PMID 28735896 (1):
- P2RY11 (purinergic receptor P2Y11)

Weak evidence from PAR-CLIP, PMID 20371350 (1):
- ARL6IP1 (ARL6 interacting reticulophagy regulator 1)

Weak evidence from PAR-CLIP, PMID 22012620 (1):
HPR

Weak evidence from PAR-CLIP, PMID 23446348 (1):
DVL3

Weak evidence from PAR-CLIP, PMID 23592263 (2):
TESK2, EFHD2

Weak evidence from PAR-CLIP, PMID 26701625 (1):
KLC2

Weak evidence from PAR-CLIP, PMID 27292025 (1):
CBARP
